methacrylaldehyde (part 21 of 27)
Homo sapiens, Comparative Toxicogenomics Database, MeSH C039175

- [Acrolein co-treated with methacrylaldehyde co-treated with alpha-pinene co-treated with Ozone] results in increased expression of SHMT1 mRNA (PMID 32699268)
- [Acrolein co-treated with methacrylaldehyde co-treated with Ozone] results in increased expression of SHMT1 mRNA (PMID 32845096)
- [Air Pollutants results in increased abundance of [Acrolein co-treated with methacrylaldehyde co-treated with alpha-pinene co-treated with Ozone]] which results in increased expression of SHMT1 mRNA (PMID 32699268)
- [Acrolein co-treated with methacrylaldehyde co-treated with alpha-pinene co-treated with Ozone] results in increased expression of and results in increased oxidation of SHMT2 mRNA (PMID 32699268)
- [Air Pollutants results in increased abundance of [Acrolein co-treated with methacrylaldehyde co-treated with alpha-pinene co-treated with Ozone]] which results in increased expression of and results in increased oxidation of SHMT2 mRNA (PMID 32699268)
- [Acrolein co-treated with methacrylaldehyde co-treated with alpha-pinene co-treated with Ozone] results in increased oxidation of SHQ1 mRNA (PMID 32699268)
- [Air Pollutants results in increased abundance of [Acrolein co-treated with methacrylaldehyde co-treated with alpha-pinene co-treated with Ozone]] which results in increased oxidation of SHQ1 mRNA (PMID 32699268)
- [Acrolein co-treated with methacrylaldehyde co-treated with alpha-pinene co-treated with Ozone] results in decreased expression of and results in increased oxidation of SIPA1 mRNA (PMID 32699268)
- [Air Pollutants results in increased abundance of [Acrolein co-treated with methacrylaldehyde co-treated with alpha-pinene co-treated with Ozone]] which results in decreased expression of and results in increased oxidation of SIPA1 mRNA (PMID 32699268)
- [Acrolein co-treated with methacrylaldehyde co-treated with alpha-pinene co-treated with Ozone] results in decreased expression of SIPA1L1 mRNA (PMID 32699268)
- [Air Pollutants results in increased abundance of [Acrolein co-treated with methacrylaldehyde co-treated with alpha-pinene co-treated with Ozone]] which results in decreased expression of SIPA1L1 mRNA (PMID 32699268)
- [Acrolein co-treated with methacrylaldehyde co-treated with alpha-pinene co-treated with Ozone] results in decreased expression of SIRT7 mRNA (PMID 32699268)
- [Air Pollutants results in increased abundance of [Acrolein co-treated with methacrylaldehyde co-treated with alpha-pinene co-treated with Ozone]] which results in decreased expression of SIRT7 mRNA (PMID 32699268)
- [Acrolein co-treated with methacrylaldehyde co-treated with alpha-pinene co-treated with Ozone] results in increased oxidation of SIVA1 mRNA (PMID 32699268)
- [Air Pollutants results in increased abundance of [Acrolein co-treated with methacrylaldehyde co-treated with alpha-pinene co-treated with Ozone]] which results in increased oxidation of SIVA1 mRNA (PMID 32699268)
- [Acrolein co-treated with methacrylaldehyde co-treated with alpha-pinene co-treated with Ozone] results in increased expression of SKIC8 mRNA (PMID 32699268)
- [Air Pollutants results in increased abundance of [Acrolein co-treated with methacrylaldehyde co-treated with alpha-pinene co-treated with Ozone]] which results in increased expression of SKIC8 mRNA (PMID 32699268)
- [Acrolein co-treated with methacrylaldehyde co-treated with alpha-pinene co-treated with Ozone] results in decreased expression of SLC16A3 mRNA (PMID 32699268)
- [Air Pollutants results in increased abundance of [Acrolein co-treated with methacrylaldehyde co-treated with alpha-pinene co-treated with Ozone]] which results in decreased expression of SLC16A3 mRNA (PMID 32699268)
- [Acrolein co-treated with methacrylaldehyde co-treated with alpha-pinene co-treated with Ozone] results in increased expression of SLC16A4 mRNA (PMID 32699268)
- [Air Pollutants results in increased abundance of [Acrolein co-treated with methacrylaldehyde co-treated with alpha-pinene co-treated with Ozone]] which results in increased expression of SLC16A4 mRNA (PMID 32699268)
- [Acrolein co-treated with methacrylaldehyde co-treated with alpha-pinene co-treated with Ozone] results in decreased expression of SLC16A6 mRNA (PMID 32699268)
- [Air Pollutants results in increased abundance of [Acrolein co-treated with methacrylaldehyde co-treated with alpha-pinene co-treated with Ozone]] which results in decreased expression of SLC16A6 mRNA (PMID 32699268)
- [Acrolein co-treated with methacrylaldehyde co-treated with alpha-pinene co-treated with Ozone] results in decreased expression of SLC16A7 mRNA (PMID 32699268)
- [Air Pollutants results in increased abundance of [Acrolein co-treated with methacrylaldehyde co-treated with alpha-pinene co-treated with Ozone]] which results in decreased expression of SLC16A7 mRNA (PMID 32699268)
- [Acrolein co-treated with methacrylaldehyde co-treated with alpha-pinene co-treated with Ozone] results in increased oxidation of SLC20A1 mRNA (PMID 32699268)
- [Air Pollutants results in increased abundance of [Acrolein co-treated with methacrylaldehyde co-treated with alpha-pinene co-treated with Ozone]] which results in increased oxidation of SLC20A1 mRNA (PMID 32699268)
- [Acrolein co-treated with methacrylaldehyde co-treated with alpha-pinene co-treated with Ozone] results in increased expression of SLC20A2 mRNA (PMID 32699268)
- [Air Pollutants results in increased abundance of [Acrolein co-treated with methacrylaldehyde co-treated with alpha-pinene co-treated with Ozone]] which results in increased expression of SLC20A2 mRNA (PMID 32699268)
- [Acrolein co-treated with methacrylaldehyde co-treated with alpha-pinene co-treated with Ozone] results in increased expression of SLC24A1 mRNA (PMID 32699268)
- [Air Pollutants results in increased abundance of [Acrolein co-treated with methacrylaldehyde co-treated with alpha-pinene co-treated with Ozone]] which results in increased expression of SLC24A1 mRNA (PMID 32699268)
- [Acrolein co-treated with methacrylaldehyde co-treated with alpha-pinene co-treated with Ozone] results in increased oxidation of SLC25A13 mRNA (PMID 32699268)
- [Air Pollutants results in increased abundance of [Acrolein co-treated with methacrylaldehyde co-treated with alpha-pinene co-treated with Ozone]] which results in increased oxidation of SLC25A13 mRNA (PMID 32699268)
- [Acrolein co-treated with methacrylaldehyde co-treated with alpha-pinene co-treated with Ozone] results in increased oxidation of SLC25A22 mRNA (PMID 32699268)
- [Air Pollutants results in increased abundance of [Acrolein co-treated with methacrylaldehyde co-treated with alpha-pinene co-treated with Ozone]] which results in increased oxidation of SLC25A22 mRNA (PMID 32699268)
- [Acrolein co-treated with methacrylaldehyde co-treated with alpha-pinene co-treated with Ozone] results in decreased expression of SLC25A25 mRNA (PMID 32699268)
- [Air Pollutants results in increased abundance of [Acrolein co-treated with methacrylaldehyde co-treated with alpha-pinene co-treated with Ozone]] which results in decreased expression of SLC25A25 mRNA (PMID 32699268)
- [Acrolein co-treated with methacrylaldehyde co-treated with alpha-pinene co-treated with Ozone] results in increased expression of SLC25A3 mRNA (PMID 32699268)
- [Acrolein co-treated with methacrylaldehyde co-treated with Ozone] results in decreased expression of SLC25A3 mRNA (PMID 32845096)
- [Air Pollutants results in increased abundance of [Acrolein co-treated with methacrylaldehyde co-treated with alpha-pinene co-treated with Ozone]] which results in increased expression of SLC25A3 mRNA (PMID 32699268)
- [Acrolein co-treated with methacrylaldehyde co-treated with alpha-pinene co-treated with Ozone] results in decreased expression of SLC25A32 mRNA (PMID 32699268)
- [Air Pollutants results in increased abundance of [Acrolein co-treated with methacrylaldehyde co-treated with alpha-pinene co-treated with Ozone]] which results in decreased expression of SLC25A32 mRNA (PMID 32699268)
- [Acrolein co-treated with methacrylaldehyde co-treated with alpha-pinene co-treated with Ozone] results in increased oxidation of SLC25A36 mRNA (PMID 32699268)
- [Air Pollutants results in increased abundance of [Acrolein co-treated with methacrylaldehyde co-treated with alpha-pinene co-treated with Ozone]] which results in increased oxidation of SLC25A36 mRNA (PMID 32699268)
- [Acrolein co-treated with methacrylaldehyde co-treated with alpha-pinene co-treated with Ozone] results in decreased expression of SLC25A37 mRNA (PMID 32699268)
- [Air Pollutants results in increased abundance of [Acrolein co-treated with methacrylaldehyde co-treated with alpha-pinene co-treated with Ozone]] which results in decreased expression of SLC25A37 mRNA (PMID 32699268)
- [Acrolein co-treated with methacrylaldehyde co-treated with Ozone] results in increased oxidation of SLC25A39 mRNA (PMID 32845096)
- [Acrolein co-treated with methacrylaldehyde co-treated with alpha-pinene co-treated with Ozone] results in decreased expression of SLC25A44 mRNA (PMID 32699268)
- [Air Pollutants results in increased abundance of [Acrolein co-treated with methacrylaldehyde co-treated with alpha-pinene co-treated with Ozone]] which results in decreased expression of SLC25A44 mRNA (PMID 32699268)
- [Acrolein co-treated with methacrylaldehyde co-treated with Ozone] results in increased oxidation of SLC25A46 mRNA (PMID 32845096)
- [Acrolein co-treated with methacrylaldehyde co-treated with alpha-pinene co-treated with Ozone] results in increased oxidation of SLC25A5 mRNA (PMID 32699268)
- [Air Pollutants results in increased abundance of [Acrolein co-treated with methacrylaldehyde co-treated with alpha-pinene co-treated with Ozone]] which results in increased oxidation of SLC25A5 mRNA (PMID 32699268)
- [Acrolein co-treated with methacrylaldehyde co-treated with alpha-pinene co-treated with Ozone] results in increased expression of SLC26A11 mRNA (PMID 32699268)
- [Air Pollutants results in increased abundance of [Acrolein co-treated with methacrylaldehyde co-treated with alpha-pinene co-treated with Ozone]] which results in increased expression of SLC26A11 mRNA (PMID 32699268)
- [Acrolein co-treated with methacrylaldehyde co-treated with alpha-pinene co-treated with Ozone] results in increased oxidation of SLC26A6 mRNA (PMID 32699268)
- [Air Pollutants results in increased abundance of [Acrolein co-treated with methacrylaldehyde co-treated with alpha-pinene co-treated with Ozone]] which results in increased oxidation of SLC26A6 mRNA (PMID 32699268)
- [Acrolein co-treated with methacrylaldehyde co-treated with alpha-pinene co-treated with Ozone] results in decreased expression of SLC29A1 mRNA (PMID 32699268)
- [Acrolein co-treated with methacrylaldehyde co-treated with Ozone] results in decreased expression of SLC29A1 mRNA (PMID 32845096)
- [Air Pollutants results in increased abundance of [Acrolein co-treated with methacrylaldehyde co-treated with alpha-pinene co-treated with Ozone]] which results in decreased expression of SLC29A1 mRNA (PMID 32699268)
- [Acrolein co-treated with methacrylaldehyde co-treated with alpha-pinene co-treated with Ozone] results in increased expression of SLC29A2 mRNA (PMID 32699268)
- [Air Pollutants results in increased abundance of [Acrolein co-treated with methacrylaldehyde co-treated with alpha-pinene co-treated with Ozone]] which results in increased expression of SLC29A2 mRNA (PMID 32699268)
- [Acrolein co-treated with methacrylaldehyde co-treated with alpha-pinene co-treated with Ozone] results in increased oxidation of SLC30A6 mRNA (PMID 32699268)
- [Air Pollutants results in increased abundance of [Acrolein co-treated with methacrylaldehyde co-treated with alpha-pinene co-treated with Ozone]] which results in increased oxidation of SLC30A6 mRNA (PMID 32699268)
- [Acrolein co-treated with methacrylaldehyde co-treated with alpha-pinene co-treated with Ozone] results in increased oxidation of SLC35A1 mRNA (PMID 32699268)
- [Air Pollutants results in increased abundance of [Acrolein co-treated with methacrylaldehyde co-treated with alpha-pinene co-treated with Ozone]] which results in increased oxidation of SLC35A1 mRNA (PMID 32699268)
- [Acrolein co-treated with methacrylaldehyde co-treated with alpha-pinene co-treated with Ozone] results in increased oxidation of SLC35B2 mRNA (PMID 32699268)
- [Air Pollutants results in increased abundance of [Acrolein co-treated with methacrylaldehyde co-treated with alpha-pinene co-treated with Ozone]] which results in increased oxidation of SLC35B2 mRNA (PMID 32699268)
- [Acrolein co-treated with methacrylaldehyde co-treated with alpha-pinene co-treated with Ozone] results in increased oxidation of SLC35E1 mRNA (PMID 32699268)
- [Air Pollutants results in increased abundance of [Acrolein co-treated with methacrylaldehyde co-treated with alpha-pinene co-treated with Ozone]] which results in increased oxidation of SLC35E1 mRNA (PMID 32699268)
- [Acrolein co-treated with methacrylaldehyde co-treated with alpha-pinene co-treated with Ozone] results in increased oxidation of SLC35F5 mRNA (PMID 32699268)
- [Air Pollutants results in increased abundance of [Acrolein co-treated with methacrylaldehyde co-treated with alpha-pinene co-treated with Ozone]] which results in increased oxidation of SLC35F5 mRNA (PMID 32699268)
- [Acrolein co-treated with methacrylaldehyde co-treated with alpha-pinene co-treated with Ozone] results in decreased expression of and results in increased oxidation of SLC37A3 mRNA (PMID 32699268)
- [Air Pollutants results in increased abundance of [Acrolein co-treated with methacrylaldehyde co-treated with alpha-pinene co-treated with Ozone]] which results in decreased expression of and results in increased oxidation of SLC37A3 mRNA (PMID 32699268)
- [Acrolein co-treated with methacrylaldehyde co-treated with alpha-pinene co-treated with Ozone] affects the expression of SLC37A4 mRNA (PMID 32699268)
- [Air Pollutants results in increased abundance of [Acrolein co-treated with methacrylaldehyde co-treated with alpha-pinene co-treated with Ozone]] which affects the expression of SLC37A4 mRNA (PMID 32699268)
- [Acrolein co-treated with methacrylaldehyde co-treated with Ozone] results in increased expression of SLC38A10 mRNA (PMID 32845096)
- [Acrolein co-treated with methacrylaldehyde co-treated with alpha-pinene co-treated with Ozone] results in decreased expression of SLC38A12 mRNA (PMID 32699268)
- [Air Pollutants results in increased abundance of [Acrolein co-treated with methacrylaldehyde co-treated with alpha-pinene co-treated with Ozone]] which results in decreased expression of SLC38A12 mRNA (PMID 32699268)
- [Acrolein co-treated with methacrylaldehyde co-treated with alpha-pinene co-treated with Ozone] affects the expression of SLC38A2 mRNA (PMID 32699268)
- [Air Pollutants results in increased abundance of [Acrolein co-treated with methacrylaldehyde co-treated with alpha-pinene co-treated with Ozone]] which affects the expression of SLC38A2 mRNA (PMID 32699268)
- [Acrolein co-treated with methacrylaldehyde co-treated with alpha-pinene co-treated with Ozone] results in increased oxidation of SLC38A5 mRNA (PMID 32699268)
- [Air Pollutants results in increased abundance of [Acrolein co-treated with methacrylaldehyde co-treated with alpha-pinene co-treated with Ozone]] which results in increased oxidation of SLC38A5 mRNA (PMID 32699268)
- [Acrolein co-treated with methacrylaldehyde co-treated with alpha-pinene co-treated with Ozone] results in increased oxidation of SLC39A10 mRNA (PMID 32699268)
- [Air Pollutants results in increased abundance of [Acrolein co-treated with methacrylaldehyde co-treated with alpha-pinene co-treated with Ozone]] which results in increased oxidation of SLC39A10 mRNA (PMID 32699268)
- [Acrolein co-treated with methacrylaldehyde co-treated with alpha-pinene co-treated with Ozone] results in increased expression of SLC39A9 mRNA (PMID 32699268)
- [Air Pollutants results in increased abundance of [Acrolein co-treated with methacrylaldehyde co-treated with alpha-pinene co-treated with Ozone]] which results in increased expression of SLC39A9 mRNA (PMID 32699268)
- [Acrolein co-treated with methacrylaldehyde co-treated with alpha-pinene co-treated with Ozone] results in decreased expression of SLC3A2 mRNA (PMID 32699268)
- [Air Pollutants results in increased abundance of [Acrolein co-treated with methacrylaldehyde co-treated with alpha-pinene co-treated with Ozone]] which results in decreased expression of SLC3A2 mRNA (PMID 32699268)
- [Acrolein co-treated with methacrylaldehyde co-treated with alpha-pinene co-treated with Ozone] results in increased oxidation of SLC43A3 mRNA (PMID 32699268)
- [Acrolein co-treated with methacrylaldehyde co-treated with Ozone] results in increased oxidation of SLC43A3 mRNA (PMID 32845096)
- [Air Pollutants results in increased abundance of [Acrolein co-treated with methacrylaldehyde co-treated with alpha-pinene co-treated with Ozone]] which results in increased oxidation of SLC43A3 mRNA (PMID 32699268)
- [Acrolein co-treated with methacrylaldehyde co-treated with alpha-pinene co-treated with Ozone] results in increased oxidation of SLC44A1 mRNA (PMID 32699268)
- [Air Pollutants results in increased abundance of [Acrolein co-treated with methacrylaldehyde co-treated with alpha-pinene co-treated with Ozone]] which results in increased oxidation of SLC44A1 mRNA (PMID 32699268)
- [Acrolein co-treated with methacrylaldehyde co-treated with alpha-pinene co-treated with Ozone] results in decreased expression of SLC4A7 mRNA (PMID 32699268)
- [Air Pollutants results in increased abundance of [Acrolein co-treated with methacrylaldehyde co-treated with alpha-pinene co-treated with Ozone]] which results in decreased expression of SLC4A7 mRNA (PMID 32699268)
- [Acrolein co-treated with methacrylaldehyde co-treated with alpha-pinene co-treated with Ozone] affects the expression of SLC52A2 mRNA (PMID 32699268)
- [Air Pollutants results in increased abundance of [Acrolein co-treated with methacrylaldehyde co-treated with alpha-pinene co-treated with Ozone]] which affects the expression of SLC52A2 mRNA (PMID 32699268)
- [Acrolein co-treated with methacrylaldehyde co-treated with alpha-pinene co-treated with Ozone] results in increased expression of SLC67A2 mRNA (PMID 32699268)
- [Air Pollutants results in increased abundance of [Acrolein co-treated with methacrylaldehyde co-treated with alpha-pinene co-treated with Ozone]] which results in increased expression of SLC67A2 mRNA (PMID 32699268)
- [Acrolein co-treated with methacrylaldehyde co-treated with alpha-pinene co-treated with Ozone] results in increased oxidation of SLC6A6 mRNA (PMID 32699268)
- [Air Pollutants results in increased abundance of [Acrolein co-treated with methacrylaldehyde co-treated with alpha-pinene co-treated with Ozone]] which results in increased oxidation of SLC6A6 mRNA (PMID 32699268)
- [Acrolein co-treated with methacrylaldehyde co-treated with alpha-pinene co-treated with Ozone] results in decreased expression of SLC7A11 mRNA (PMID 32699268)
- [Air Pollutants results in increased abundance of [Acrolein co-treated with methacrylaldehyde co-treated with alpha-pinene co-treated with Ozone]] which results in decreased expression of SLC7A11 mRNA (PMID 32699268)
- [Acrolein co-treated with methacrylaldehyde co-treated with alpha-pinene co-treated with Ozone] results in decreased expression of and results in increased oxidation of SLC7A2 mRNA (PMID 32699268)
- [Air Pollutants results in increased abundance of [Acrolein co-treated with methacrylaldehyde co-treated with alpha-pinene co-treated with Ozone]] which results in decreased expression of and results in increased oxidation of SLC7A2 mRNA (PMID 32699268)
- [Acrolein co-treated with methacrylaldehyde co-treated with Ozone] results in increased oxidation of SLC9A3R1 mRNA (PMID 32845096)
- [Acrolein co-treated with methacrylaldehyde co-treated with alpha-pinene co-treated with Ozone] results in increased expression of SLC9A6 mRNA (PMID 32699268)
- [Acrolein co-treated with methacrylaldehyde co-treated with Ozone] results in increased expression of SLC9A6 mRNA (PMID 32845096)
- [Air Pollutants results in increased abundance of [Acrolein co-treated with methacrylaldehyde co-treated with alpha-pinene co-treated with Ozone]] which results in increased expression of SLC9A6 mRNA (PMID 32699268)
- [Acrolein co-treated with methacrylaldehyde co-treated with alpha-pinene co-treated with Ozone] results in increased oxidation of SLTM mRNA (PMID 32699268)
- [Acrolein co-treated with methacrylaldehyde co-treated with Ozone] results in decreased expression of SLTM mRNA (PMID 32845096)
- [Air Pollutants results in increased abundance of [Acrolein co-treated with methacrylaldehyde co-treated with alpha-pinene co-treated with Ozone]] which results in increased oxidation of SLTM mRNA (PMID 32699268)
- [Acrolein co-treated with methacrylaldehyde co-treated with alpha-pinene co-treated with Ozone] results in increased expression of SLX1A-SULT1A3 mRNA (PMID 32699268)
- [Air Pollutants results in increased abundance of [Acrolein co-treated with methacrylaldehyde co-treated with alpha-pinene co-treated with Ozone]] which results in increased expression of SLX1A-SULT1A3 mRNA (PMID 32699268)
- [Acrolein co-treated with methacrylaldehyde co-treated with alpha-pinene co-treated with Ozone] results in increased expression of and results in increased oxidation of SMARCA2 mRNA (PMID 32699268)
- [Air Pollutants results in increased abundance of [Acrolein co-treated with methacrylaldehyde co-treated with alpha-pinene co-treated with Ozone]] which results in increased expression of and results in increased oxidation of SMARCA2 mRNA (PMID 32699268)
- [Acrolein co-treated with methacrylaldehyde co-treated with alpha-pinene co-treated with Ozone] results in increased oxidation of SMARCA4 mRNA (PMID 32699268)
- [Air Pollutants results in increased abundance of [Acrolein co-treated with methacrylaldehyde co-treated with alpha-pinene co-treated with Ozone]] which results in increased oxidation of SMARCA4 mRNA (PMID 32699268)
- [Acrolein co-treated with methacrylaldehyde co-treated with alpha-pinene co-treated with Ozone] results in increased oxidation of SMARCD3 mRNA (PMID 32699268)
- [Air Pollutants results in increased abundance of [Acrolein co-treated with methacrylaldehyde co-treated with alpha-pinene co-treated with Ozone]] which results in increased oxidation of SMARCD3 mRNA (PMID 32699268)
- [Acrolein co-treated with methacrylaldehyde co-treated with alpha-pinene co-treated with Ozone] results in increased expression of SMARCE1 mRNA (PMID 32699268)
- [Air Pollutants results in increased abundance of [Acrolein co-treated with methacrylaldehyde co-treated with alpha-pinene co-treated with Ozone]] which results in increased expression of SMARCE1 mRNA (PMID 32699268)
- [Acrolein co-treated with methacrylaldehyde co-treated with alpha-pinene co-treated with Ozone] results in increased oxidation of SMCHD1 mRNA (PMID 32699268)
- [Air Pollutants results in increased abundance of [Acrolein co-treated with methacrylaldehyde co-treated with alpha-pinene co-treated with Ozone]] which results in increased oxidation of SMCHD1 mRNA (PMID 32699268)
- [Acrolein co-treated with methacrylaldehyde co-treated with Ozone] results in increased expression of SMG1P3 mRNA (PMID 32845096)
- [Acrolein co-treated with methacrylaldehyde co-treated with alpha-pinene co-treated with Ozone] results in increased expression of and results in increased oxidation of SMIM7 mRNA (PMID 32699268)
- [Air Pollutants results in increased abundance of [Acrolein co-treated with methacrylaldehyde co-treated with alpha-pinene co-treated with Ozone]] which results in increased expression of and results in increased oxidation of SMIM7 mRNA (PMID 32699268)
- [Acrolein co-treated with methacrylaldehyde co-treated with alpha-pinene co-treated with Ozone] results in increased oxidation of SMTN mRNA (PMID 32699268)
- [Air Pollutants results in increased abundance of [Acrolein co-treated with methacrylaldehyde co-treated with alpha-pinene co-treated with Ozone]] which results in increased oxidation of SMTN mRNA (PMID 32699268)
- [Acrolein co-treated with methacrylaldehyde co-treated with alpha-pinene co-treated with Ozone] results in increased oxidation of SMUG1 mRNA (PMID 32699268)
- [Air Pollutants results in increased abundance of [Acrolein co-treated with methacrylaldehyde co-treated with alpha-pinene co-treated with Ozone]] which results in increased oxidation of SMUG1 mRNA (PMID 32699268)
- [Acrolein co-treated with methacrylaldehyde co-treated with alpha-pinene co-treated with Ozone] results in increased expression of SMYD4 mRNA (PMID 32699268)
- [Acrolein co-treated with methacrylaldehyde co-treated with Ozone] results in increased expression of SMYD4 mRNA (PMID 32845096)
- [Air Pollutants results in increased abundance of [Acrolein co-treated with methacrylaldehyde co-treated with alpha-pinene co-treated with Ozone]] which results in increased expression of SMYD4 mRNA (PMID 32699268)
- [Acrolein co-treated with methacrylaldehyde co-treated with alpha-pinene co-treated with Ozone] results in decreased expression of SNAI1 mRNA (PMID 32699268)
- [Air Pollutants results in increased abundance of [Acrolein co-treated with methacrylaldehyde co-treated with alpha-pinene co-treated with Ozone]] which results in decreased expression of SNAI1 mRNA (PMID 32699268)
- [Acrolein co-treated with methacrylaldehyde co-treated with alpha-pinene co-treated with Ozone] affects the expression of SNAP47 mRNA (PMID 32699268)
- [Air Pollutants results in increased abundance of [Acrolein co-treated with methacrylaldehyde co-treated with alpha-pinene co-treated with Ozone]] which affects the expression of SNAP47 mRNA (PMID 32699268)
- [Acrolein co-treated with methacrylaldehyde co-treated with alpha-pinene co-treated with Ozone] results in increased expression of SNHG1 mRNA (PMID 32699268)
- [Air Pollutants results in increased abundance of [Acrolein co-treated with methacrylaldehyde co-treated with alpha-pinene co-treated with Ozone]] which results in increased expression of SNHG1 mRNA (PMID 32699268)
- [Acrolein co-treated with methacrylaldehyde co-treated with alpha-pinene co-treated with Ozone] results in increased expression of SNHG12 mRNA (PMID 32699268)
- [Air Pollutants results in increased abundance of [Acrolein co-treated with methacrylaldehyde co-treated with alpha-pinene co-treated with Ozone]] which results in increased expression of SNHG12 mRNA (PMID 32699268)
- [Acrolein co-treated with methacrylaldehyde co-treated with alpha-pinene co-treated with Ozone] results in decreased expression of SNHG16 mRNA (PMID 32699268)
- [Air Pollutants results in increased abundance of [Acrolein co-treated with methacrylaldehyde co-treated with alpha-pinene co-treated with Ozone]] which results in decreased expression of SNHG16 mRNA (PMID 32699268)
- [Acrolein co-treated with methacrylaldehyde co-treated with alpha-pinene co-treated with Ozone] results in increased oxidation of SNHG29 mRNA (PMID 32699268)
- [Air Pollutants results in increased abundance of [Acrolein co-treated with methacrylaldehyde co-treated with alpha-pinene co-treated with Ozone]] which results in increased oxidation of SNHG29 mRNA (PMID 32699268)
- [Acrolein co-treated with methacrylaldehyde co-treated with alpha-pinene co-treated with Ozone] results in increased expression of SNHG3 mRNA (PMID 32699268)
- [Air Pollutants results in increased abundance of [Acrolein co-treated with methacrylaldehyde co-treated with alpha-pinene co-treated with Ozone]] which results in increased expression of SNHG3 mRNA (PMID 32699268)
- [Acrolein co-treated with methacrylaldehyde co-treated with alpha-pinene co-treated with Ozone] results in increased expression of SNHG8 mRNA (PMID 32699268)
- [Air Pollutants results in increased abundance of [Acrolein co-treated with methacrylaldehyde co-treated with alpha-pinene co-treated with Ozone]] which results in increased expression of SNHG8 mRNA (PMID 32699268)
- [Acrolein co-treated with methacrylaldehyde co-treated with alpha-pinene co-treated with Ozone] results in increased expression of SNORA73A mRNA (PMID 32699268)
- [Air Pollutants results in increased abundance of [Acrolein co-treated with methacrylaldehyde co-treated with alpha-pinene co-treated with Ozone]] which results in increased expression of SNORA73A mRNA (PMID 32699268)
- [Acrolein co-treated with methacrylaldehyde co-treated with alpha-pinene co-treated with Ozone] results in increased expression of SNORA73B mRNA (PMID 32699268)
- [Air Pollutants results in increased abundance of [Acrolein co-treated with methacrylaldehyde co-treated with alpha-pinene co-treated with Ozone]] which results in increased expression of SNORA73B mRNA (PMID 32699268)
- [Acrolein co-treated with methacrylaldehyde co-treated with Ozone] results in increased oxidation of SNRPA mRNA (PMID 32845096)
- [Acrolein co-treated with methacrylaldehyde co-treated with alpha-pinene co-treated with Ozone] results in increased oxidation of SNRPC mRNA (PMID 32699268)
